mir143-1 (ZFIN:ZDB-MIRNAG-090929-153)
GO-CAM causal activity model. Organism: Danio rerio.

Annotated activities:
- dre-mir-143-1 acts causally upstream of or within regulation of glomerular filtration [PMID 27941332]